# ATP10A-CDC50A P4-ATPase complex
Type: complex
Organism: Homo sapiens
Identifier: SIGNOR-C677
Members: ATP10A, TMEM30A

Targets:
1. ATP10A-CDC50A P4-ATPase complex (complex) up-regulates Phospholipid_translocation (phenotype) (indirect). PMID 30509129